# (3E)-4-(2-Carboxyphenyl)-2-oxobut-3-enoate
KEGG compound C01275
Also called: trans-2'-Carboxybenzalpyruvate

[Properties]
Formula: C11H8O5
Exact mass: 220.0372
Mol weight: 220.18

[Reactions]
(3E)-4-(2-Carboxyphenyl)-2-oxobut-3-enoate + H2O <=> 2-Carboxybenzaldehyde + Pyruvate (R03465, EC 4.1.2.34)
1-Hydroxy-2-naphthoate + Oxygen <=> (3E)-4-(2-Carboxyphenyl)-2-oxobut-3-enoate (R03466, EC 1.13.11.38)

[Cross-references]
PubChem: 4494
ChEBI: 15612 27040
J-GLOBAL: J1.918.454D
